Rv3378c (Tuberculosinyl adenosine transferase, P9WJ61), Mycobacterium tuberculosis H37Rv

Lipid metabolism enzyme curated in SwissLipids (SLP:000001168). Curated reactions: 4.

1. adenosine + H+ + tuberculosinyl diphosphate => diphosphate + 1-tuberculosinyladenosine (RHEA:46001)
2. H2O + tuberculosinyl diphosphate => tuberculosinol + diphosphate (RHEA:31784)
3. tuberculosinyl diphosphate + H2O => (13R)-edaxadiene + diphosphate (RHEA:31788)
4. tuberculosinyl diphosphate + H2O => (13S)-edaxadiene + diphosphate (RHEA:31792)